Relations of Homo sapiens PRPF38AP1 in Comparative Toxicogenomics Database, through Pathway Commons

PRPF38AP1 is affected by cylindrospermopsin [PMID 24921660].